triticonazole
Mus musculus, Comparative Toxicogenomics Database, MeSH C412303

Interactions in context:
- triticonazole binds to and results in increased activity of NR1I2 protein (PMID 33049310)
- triticonazole binds to and results in increased activity of PPARG protein (PMID 33049310)
